Disorganization, Meiotic Spindle leads to Altered, Meiotic chromosome dynamics
Key event relationship 737, AOP-Wiki
Upstream event: Disorganization, Meiotic Spindle
Downstream event: Altered, Meiotic chromosome dynamics

Taxa (evidence): mouse (moderate)
Life stages: All life stages (moderate)
Sex: Female (moderate)

Part of:
- Chemical binding to tubulin in oocytes leading to aneuploid offspring (AOP 106)

Description:
Incorrect spindle organization refers to lack of the bipolar organization of the spindle within the cell. This bipolar organization is required to assure that chromosomes will align correctly to the metaphase plate prior to equal division between the daughter cells. Alternatively, incorrect spindle formation can lead to shorter spindle fibers and/or incorrect length of these fibers, which leads to chromosome misalignment.
In this KER, chemicals that cause spindle disorganization lead to altered meiotic chromosome dynamics. The relationship between spindle disorganization and altered chromosome dynamics can occur in both somatic and in germ cells; however, this relationship focuses on female meiotic chromosomes because of the differences in how the meiotic spindle is assembled in oocytes with respect to other cell types (i.e., lack of centrioles and dependency on microtubule organizing centers). Interestingly, some studies investigating the effects of protein deficiencies in mouse oocytes provide direct evidence of the events involved in the KER [McGuinnes et al., 2009; Ou et al., 2010; Baumann et al., 2017]. For example, targeting deletion of Bub1 in mouse oocytes caused dysregulation of spindle assembly and leads to defective chromosome congression [McGuinness et al., 2009]. After depletion of p38a in mouse oocytes, a MTCO component, aberrant spindle organization, including defective or multipolar spindles are more than 3 times more frequent than in control mice, while there is an 8-fold increase in chromosome congression defects [Ou et al., 2010]. Finally, in a study carried out using an oocyte conditional pericentrin knockout mouse model and live cell imaging, alterations in spindle size have been observed, together with delay in meiotic spindle formation following in vitro culture of cumulus-enclosed oocytes. These abnormalities were associated with a significant increase in the number of unattached kinetochores and merotelic attachments, as well as, an increase in misaligned and uncongressed chromosomes [Baumann et al., 2017].

Weight of evidence:
Moderate, based on strong biological plausibility and weak emprical evidence.

Biological plausibility:
The weight of evidence for this KER is moderate. It is well understood that the proper organization of the meiotic spindle is necessary in order for chromosomes to correctly align. This process has been extensively described in the literature. For a recent comprehensive review on this topic, please see Bennabi et al. [2016].

Empirical evidence:
Although it is very common to measure spindle abnormalities (i.e., spindle disorganization), few studies have examined meiotic chromosome dynamics. Thus, there are insufficient empirical data examining the concordance between spindle abnormalities and chromosome dynamics.
However, two in vitro studies on mouse eggs have investigated spindle abnormalities and chromosome congression defects within individual studies (i.e., both endpoints measured). These studies used nocodazole and 2-methoxyestradiol to demonstrate that there is a temporal and dose-response related consistency among the events; i.e., downstream KEs are occurring at higher doses and later time points than upstream KEs [Shen et al., 2005; Eichenlaub-Ritter et al., 2007]. Further evidence supporting this KER has been collected in somatic cells, especially in vitro (reviewed in Silkworth and Cimini, 2012).

Uncertainties and inconsistencies:
There is not extensive empirical data this KER, however, the available data does not show inconsistencies.

Known modulating factors:
Due to the lack of solid evidence about the response-response relationship modulating factors cannot be identified in this KER.

Quantitative understanding:
Although there are no inconsistent results reported, it is important to note that very few studies have measured chromosome dynamics in oocytes in general. Thus, there is a large amount of uncertainty surrounding the qualitative and quantitative association between these two endpoints.

Response-response relationship:
As noted above, very few studies have examined both spindle abnormalities (KEupstream) and altered chromosome dynamids (KEdownstream) under the same experimental conditions, especially in oocytes. In addition, spindle abnormalities (KEupstream) and altered chromosome dynamics (KEdownstream) in oocytes treated with tubulin binding chemicals have not been quantitated by detailed dose-response relationships. Thus, the dataset is too limited to allow defining a response-response relationship between spindle abnormalities (KEupstream) and altered chromosome dynamics (KEdownstream). A study on mouse oocytes treated in vitro with nocodazole [Shen et al., 2005] showed that KEdownstream occurred at a dose higher than doses inducing KEustream, suggesting that a certain level of spindle abnormalities (KEupstream) is to be reached before altered chromosome dynamics (KEdownstream) occur, but data are too limited to draw a firm conclusion on the shape of the response-response relationship.

Time scale:
Spindle formation (KEupstream) and chromosome congression on the metaphase plate (KEdownstream) are highly dynamic processes. In mouse oocytes, the first meiotic spindle is assembled in 3–4 h, and 3 more hours are needed for it to migrate to the cortex [Wei et al., 2018]. During the following 2 hours, chromosome congress at the spindle equator by a trial and error process connecting kinetochores with kinetochore fibres. The establishment of complete and correct connections is monitored by checkpoint mechanisms that control anaphase triggering. Live imaging studies of oocytes treated with tubulin binding chemicals are not available that could allow the timing of changes in KEdownstream in relation to the start of changes in KEupstream. However, live imaging studies under impaired spindle assembly conditions [Yi et al., 2019] suggest that spindle disorganization (KEupstream) induces altered chromosome dynamics (KEdownstream) in a matter of minutes. Alterations may last for hours, if spindle damage is sustained by continuous chemical exposure. In fact, anaphase onset may be delayed by hours when oocytes are exposed to spindle disrupting chemicals [Mailhes et al., 1993; Mailhes and Marchetti, 1994].

Feedback loops:
To our knowledge, there are no feedback loops influencing this KER.

Taxonomic applicability:
Although this KER has only been measured in mouse oocytes, the process of meiosis, spindle formation and chromosome congression in eggs is thought to be similar across mammalian species.

References:
Baumann C, Wang X, Yang L, Viveiros MM. 2017. Error-prone meiotic division and subfertility in mice with oocyte-conditional knockdown of pericentrin. J Cell Sci 130:1251-1262.
Eichenlaub-Ritter U, Winterscheidt U, Vogt E, Shen Y, Tinneberg HR, Sorensen R. 2007. 2-methoxyestradiol induces spindle aberrations, chromosome congression failure, and nondisjunction in mouse oocytes. Biol Reprod 76:784–793.
Mailhes JB, Marchetti F. 1994. Chemically-induced aneuploidy in mammalian oocytes. Mutat Res 320:87-111.
Mailhes JB, Aardema MJ, Marchetti F. 1993. Investigation of aneuploidy induction in mouse oocytes following exposure to vinblastine-sulfate, pyrimethamine, diethylstilbestrol diphosphate, or chloral hydrate. Environ Mol Mutagen 22:107–114.
McGuinness BE, Anger M, Kouznetsova A, Gil-Bernabe AM, Helmhart W, Kudo NR, Wuensche A, Taylor S, Hoog C, Novak B, Nasmyth K. 2009. Regulation of APC/C activity in oocytes by a Bub1-dependent spindle assembly checkpoint. Curr Biol 19:369-380.
Ou XH, Li S, Xu BZ, Wang ZB, Quan S, Li M, Zhang QH, Ouyang YC, Schatten H, Xing FQ, Sun QY. 2010. p38alpha MAPK is a MTOC-associated protein regulating spindle assembly, spindle length and accurate chromosome segregation during mouse oocyte meiotic maturation. Cell Cycle 9:4130-4143
Shen Y, Betzendahl I, Sun F, Tinneberg HR, Eichenlaub-Ritter U. 2005. Non-invasive method to assess genotoxicity of nocodazole interfering with spindle formation in mammalian oocytes. Reprod Toxicol 19:459–471.
Silkworth WT, Cimini D. 2012. Transient defects of mitotic spindle geometry and chromosome segregation errors. Cell Div 7:19.
Yi Z-Y, Liang Q-X, Meng T-G, Li J, Dong M-Z, Hou Y, Ouyang Y-C, Zhang C-H, Schatten H, Sun Q-Y, Qiao J, Qian WP. 2019. PKCβ1 regulates meiotic cell cycle in mouse oocyte. Cell Cycle, DOI: 10.1080/15384101.2018.1564492
Wei Z, Greaney J, Zhou C, Homer H. 2018. Cdk1 inactivation induces post-anaphase-onset spindle migration and membrane protrusion required for extreme asymmetry in mouse oocytes. Nature Comm 9:4029. DOI: 10.1038/s41467-018-06510-9.